Tln1: innate immunity interactions
Curated in InnateDB. Organism: Mus musculus.

- Eed interacts with Tln1 (physical association). coimmunoprecipitation, stem cell, embryo, PMID 24457600; affinity chromatography technology, PMID 24457600
- ITGB2 physically interacts with Tln1 (physical interaction). pull down, PMID 12606711
- ITGB7 physically interacts with Tln1 (physical interaction). pull down, PMID 12606711
- Tln1 interacts with Irf8 (physical association; Tln1 dna). chromatin immunoprecipitation array, macrophage, ascites, PMID 21731497